Murein Biosynthesis in Escherichia coli 536
Subsystem of iECP_1309, a genome-scale metabolic model of Escherichia coli 536. It holds 15 reactions and 10 genes.

reaction | equation | compartment | EC | gene rule | PMID
MPTG: Murein polymerizing transglycosylase | 2 Undecaprenyl-diphospho-N-acetylmuramoyl-(N-acetylglucosamine)-L-ala-D-glu-meso-2,6-diaminopimeloyl-D-ala-D-ala [cytosol] → 2 H+ [cytosol] + Two linked disacharide pentapeptide murein units (uncrosslinked, middle of chain) [periplasm] + 2 Undecaprenyl diphosphate [cytosol] | several | - | (ECP_3482 and ECP_1061) or (ECP_0159 and ECP_1061) or (ECP_1061 and ECP_2524) | -
MLDCP2App: Murein L,D-carboxypeptidase (murein5p5p) (periplasm) | H2O + Two linked disacharide pentapeptide murein units (uncrosslinked, middle of chain) → D-Alanyl-D-alanine + Two linked disacharide pentapeptide and tripeptide murein units (uncrosslinked, middle of chain) | periplasm | 3.4.17.13 | - | -
MDDCP5pp: Murein D,D-carboxypeptidase (murein5p3p) (periplasm) | H2O + Two linked disacharide pentapeptide and tripeptide murein units (uncrosslinked, middle of chain) → D-Alanine + Two linked disacharide tetrapeptide and tripeptide murein units (uncrosslinked, middle of chain) | periplasm | 3.4.16.4 | ECP_0662 or ECP_3269 or ECP_0853 or ECP_2054 | -
MLDCP2Bpp: Murein L,D-carboxypeptidase (murein4p3p) (periplasm) | H2O + Two linked disacharide tetrapeptide and tripeptide murein units (uncrosslinked, middle of chain) → D-Alanine + Two linked disacharide tripeptide murein units (uncrosslinked, middle of chain) | periplasm | 3.4.17.13 | - | -
MCTP1App: Murein crosslinking transpeptidase 1A:(A2pm->D-ala) (periplasm) | Two linked disacharide pentapeptide murein units (uncrosslinked, middle of chain) → D-Alanine + Two disacharide linked murein units, pentapeptide crosslinked tetrapeptide (A2pm->D-ala) (middle of chain) | periplasm | - | ECP_0086 or ECP_0665 or ECP_0159 or ECP_3482 | -
MLDCP1App: Murein L,D-carboxypeptidase (murein5px4p) (periplasm) | H2O + Two disacharide linked murein units, pentapeptide crosslinked tetrapeptide (A2pm->D-ala) (middle of chain) → D-Alanyl-D-alanine + Two disacharide linked murein units, tripeptide crosslinked tetrapeptide (A2pm->D-ala) (middle of chain) | periplasm | 3.4.17.13 | - | -
MDDCP1pp: Murein D,D-carboxypeptidase (murein5px4p) (periplasm) | H2O + Two disacharide linked murein units, pentapeptide crosslinked tetrapeptide (A2pm->D-ala) (middle of chain) → D-Alanine + Two disacharide linked murein units, tetrapeptide corsslinked tetrapeptide (A2pm->D-ala) (middle of chain) | periplasm | 3.4.16.4 | ECP_0662 or ECP_3269 or ECP_0853 or ECP_2054 | -
MCTP1Bpp: Murein crosslinking transpeptidase 1B:(A2pm->A2pm) (periplasm) | Two linked disacharide pentapeptide murein units (uncrosslinked, middle of chain) → D-Alanyl-D-alanine + Two disacharide linked murein units, pentapeptide corsslinked tripeptide (A2pm->A2pm) (middle of chain) | periplasm | - | ECP_0159 or ECP_3482 | -
MLDCP3App: Murein L,D-carboxypeptidase (murein5px3p) (periplasm) | H2O + Two disacharide linked murein units, pentapeptide corsslinked tripeptide (A2pm->A2pm) (middle of chain) → D-Alanyl-D-alanine + Two disacharide linked murein units, tripeptide crosslinked tripeptide (A2pm->A2pm) (middle of chain) | periplasm | 3.4.17.13 | - | -
MDDCP3pp: Murein D,D-carboxypeptidase (murein5p5p) (periplasm) | H2O + Two linked disacharide pentapeptide murein units (uncrosslinked, middle of chain) → D-Alanine + Two linked disacharide pentapeptide and tetrapeptide murein units (uncrosslinked, middle of chain) | periplasm | 3.4.16.4 | ECP_0662 or ECP_3269 or ECP_0853 or ECP_2054 | -
MDDCP4pp: Murein D,D-carboxypeptidase (murein5p4p) (periplasm) | H2O + Two linked disacharide pentapeptide and tetrapeptide murein units (uncrosslinked, middle of chain) → D-Alanine + Two linked disacharide tetrapeptide murein units (uncrosslinked, middle of chain) | periplasm | 3.4.16.4 | ECP_0662 or ECP_3269 or ECP_0853 or ECP_2054 | -
MLDCP1Bpp: Murein L,D-carboxypeptidase (murein4p4p) (periplasm) | H2O + Two linked disacharide tetrapeptide murein units (uncrosslinked, middle of chain) → D-Alanine + Two linked disacharide tetrapeptide and tripeptide murein units (uncrosslinked, middle of chain) | periplasm | 3.4.17.13 | - | -
MPTG2: Murein polymerizing transglycosylase 2 (three linked units) | Two linked disacharide pentapeptide murein units (uncrosslinked, middle of chain) [periplasm] + Undecaprenyl-diphospho-N-acetylmuramoyl-(N-acetylglucosamine)-L-ala-D-glu-meso-2,6-diaminopimeloyl-D-ala-D-ala [cytosol] → H+ [cytosol] + Three linked disacharide pentapeptide murein units (uncrosslinked, middle of chain) [periplasm] + Undecaprenyl diphosphate [cytosol] | several | - | (ECP_3482 and ECP_1061) or (ECP_0159 and ECP_1061) or (ECP_1061 and ECP_2524) | -
MCTP2App: Murein crosslinking transpeptidase 1A:(A2pm->D-ala) (periplasm) | Three linked disacharide pentapeptide murein units (uncrosslinked, middle of chain) → 2 D-Alanine + Three disacharide linked murein units (pentapeptide crosslinked tetrapeptide (A2pm->D-ala) tetrapeptide corsslinked tetrapeptide (A2pm->D-ala)) (middle of chain) | periplasm | - | ECP_0086 or ECP_0665 or ECP_3482 or ECP_0159 | -
MDDCP2pp: Murein D,D-carboxypeptidase (murein5px4px4p) (periplasm) | H2O + Three disacharide linked murein units (pentapeptide crosslinked tetrapeptide (A2pm->D-ala) tetrapeptide corsslinked tetrapeptide (A2pm->D-ala)) (middle of chain) → D-Alanine + Three disacharide linked murein units (tetrapeptide crosslinked tetrapeptide (A2pm->D-ala) & tetrapeptide corsslinked tetrapeptide (A2pm->D-ala)) (middle of chain) | periplasm | 3.4.16.4 | ECP_0662 or ECP_3269 or ECP_0853 or ECP_2054 | -